Tumor necrosis factor A (TNF) regulation in health and disease and its sleep-linked effectors and actions
Tumor Necrosis Factor Alpha in Sleep Regulation. Matthew Rockstrom, et al. Sleep Med Rev. 2018 Aug;40:69-78. PMC5955790, F1

Tumor necrosis factor α (TNF) regulation in health and disease and its sleep-linked effectors and actions. Physiological regulation of TNF (upper pathway) includes dampening of TNF production via negative feedback. In contrast, pathogenic stimuli can lead to overwhelming positive feedback (lower pathway). TNF can induce its own and other pro-inflammatory cytokines to amplify host-defense reactions to pathological challenges. Clinically this positive feedback can lead to a cytokine storm with the persistence of intense pathological stimuli. Figure abbreviations: CRH, corticotropin-releasing hormone; GABA, gamma-aminobutyric acid; GHRH, growth-hormone-releasing hormone; Glu, glutamic acid; IL, interleukin; NE, norepinephrine; NFkB, nuclear factor kappa B; NO, nitric oxide; PG, prostaglandins; sTNFR, soluble TNF receptor; TGFβ, transforming growth factor β.

Candidate Homo sapiens genes, from OCR of the figure and alias matching: TNF, CRH, IL4, IL10, IL37, GHRH, IL6
